Reaction: H2O + Phosphate + ATP <-> Phosphate + Phosphate + ADP (SABIO-RK)

Arabidopsis thaliana: phosphate-transporting ATPase (EC 7.3.2.1), ANTR1 (O82390). Source: Arabidopsis ANTR1 is a thylakoid Na+-dependent phosphate transporter: functional characterization in Escherichia coli (PMID 18353780).
  - Phosphate + H2O + ATP => ADP + Phosphate + Phosphate; activated by Na+; rate law Michaelis-Menten; recombinant; pH 6.5, 25 °C; Vmax 4.472e-08 ± 7.778e-09 mol s^-1 g^-1, concentration(Phosphate) 0 to 0.00025 M, concentration(Na+) 0.025 M, Km(Phosphate) 7.87e-05 ± 3.4e-05 M
  - Phosphate + ATP + H2O => Phosphate + Phosphate + ADP; activated by Na+; rate law Michaelis-Menten; recombinant; pH 6.5, 25 °C; concentration(Phosphate) 0.0001 M, concentration(Na+) 0 to 0.025 M, Km(Na+) 0.00117 ± 0.00036 M, Vmax 2.754e-08 ± 1.436e-09 mol s^-1 g^-1